EC 2.3.2.2: gamma-glutamyltransferase (BRENDA) (part 3 of 15)
Reaction: a (5-L-glutamyl)-peptide + an amino acid = a peptide + a 5-L-glutamyl amino acid
Source tissue in Homo sapiens: testis [Yoshida 1990, Arai 1990, Hanigan 2015]; kidney [Arai 1990, Miller 1976, Tate 1977, Minato 1979, Pompella 2007, Hanigan 2015]; prostate gland [Arai 1990, Shaw 1983a]; reproductive system [Arai 1990]; seminal plasma [Arai 1990, Abe 1991]; cell culture [Sugimoto 1984, Takahashi 1981]; pancreas [Sugimoto 1984, Masuike 1982]; pancreatic cancer cell [Sugimoto 1984]; pancreatic cancer cell (HPC-Y1) [Sugimoto 1984]; brain (cortex microvessels) [Vesely 1984]; urine (high- and low-molecular weight variants) [Rambabu 1982]; bile [Echetebu 1982, Indirani 1977, Minato 1979, Fornaciari 2014]; blood (serum) [Echetebu 1982, Tsuji 1980, Shaw 1983a, Wahlefeld 1983, Shaw 1983b, Minato 1979]; liver (tissue, serum and bile contain multiple enzyme forms of different molecular weights) [Echetebu 1982]; blood (leakage of enzyme by proteolysis from liver to blood serum) [Tsuji 1980]; liver (leakage of enzyme by proteolysis from liver to blood serum) [Tsuji 1980]; duodenum [Shaw 1983a]; intestine [Shaw 1983a, Minato 1979]; kidney (luminal membrane of proximal tubules) [Shaw 1983a]; liver [Shaw 1983a, Huseby 1977, Minato 1979, Hanigan 2015]; lymphoid cell [Shaw 1983a]; pancreas (acinar cells, apical part) [Shaw 1983a]; lung [Takahashi 1981, Hanigan 2015]; lung fibroblast (WI-38 fetal) [Takahashi 1981]; WI-38 cell (whole body, fetal) [Takahashi 1981]; liver (hepatocellular carcinoma) [Yamashita 1989, Ohta 1993]; prostate gland (secretion into seminal plasma) [Abe 1991]; ileum [Minato 1979]; rectum [Minato 1979]; urine [Minato 1979]; blood (6 isoforms, serum of patients with cellular hepatic carcinoma) [Ohta 1993]; liver (normal and cirrhotic liver) [Ohta 1993]; neutrophil [Sener 2005]; Me665/2 cell (metastatic melanoma) [Corti 2005]; Hep-G2 cell (the role of high gamma-glutamyltransferase activity in Hep-G2 cells can be connected with production of reactive oxygen species and with S-thiolation with Cys and Cys-Gly that can influence activity of caspase 3) [Iciek 2007]; blood serum GGT level has positive correlation with family history of liver disease [Khedmat 2007]; blood (from individuals with no alcohol-related problems (NARP), individuals presenting alcohol abuse (AA) or individuals with alcohol dependence (AD). The highest gamma-glutamyltransferase values are seen in the AD group) [do Amaral 2008]; blood plasma (four GGT fractions of different molecular weight are detected in all subjects of both genders: b-GGT, m-GGT, s-GGT (likely lipoprotein-bound, molecular masses >2000, 940, and 140 kDa, respectively), and a free fraction (f-GGT, 70 kDa). Higher total GGT activity in males is related mainly to f-GGT) [Franzini 2008a]
Source tissue in Homo sapiens: blood platelet (pattern of changes in gamma-glutamyltransferase catalytic activity and total antioxidant status concentration might be indicative of a certain role of thrombocytosis during treatment in patients with community-acquired pneumonia) [Laskaj 2007]; blood serum [Laskaj 2007, Strasak 2008a, Song 2007, Lee 2008a, Emdin 2008]; blood (dyslipidemic patients exhibiting metabolic syndrome are characterized by elevated GGT activity which is associated with perturbed metabolism of thiol compounds) [Giral 2008]; blood serum (serum gamma-glutamyltransferase levels are positively associated with peripheral arterial disease among men (peripheral arterial disease) but not women) [Shankar 2008]; blood serum (higher serum gamma-glutamyltransferase levels are independently associated with impaired coronary microvascular function in patients with dilated cardiomyopathy) [Caliskan 2008]; blood serum (presence in plaques of a serum-like gamma-glutamyltransferase protein, indicating that a direct contribution of serum gamma-glutamyltransferase to enzyme activity found within atherosclerotic lesions is possible. Occurrence of gamma-glutamyltransferase-mediated redox reactions within plaque environment might influence plaque progression) [Franzini 2008b]; blood (elevated GGT is significantly associated with increased cancer risk in men) [Strasak 2008b]; blood serum (higher serum gamma-glutamyltransferase levels are associated with prehypertension in a nationally representative sample of US adults, free of cardiovascular disease and hypertension) [Shankar 2007]; blood serum (strong interaction between serum gamma-glutamyltransferase and obesity on the risk of prevalent type 2 diabetes) [Lim 2007]; blood plasma (plasma layer stratification might occur in primary lithium-heparin tubes for a limited number of routine clinical chemistry tests, introducing a statistically significant bias in the measurement of gamma-glutamyltransferase, lactate dehydrogenase, triglycerides and C-reactive protein in the upper vs. the bottom section. When delayed testing is necessary for these parameters, plasma should be separated after centrifugation and appropriately mixed before delayed/repeated analysis or aliquoting) [Salvagno 2008]; blood serum (increased GGT activities are independently associated with a more atherogenic lipid profile in general population) [Lippi 2007]; blood serum (GSTM1- and GSTM1-/GSTT1- genotypes may be a genetic risk factor for the increase of GGT in Japanese epileptic patients treated with valproic acid patients. It is not possible to clarify whether the GGT increase is caused by valproic acid-induced hepatotoxicity or not) [Fukushima 2008]
Source tissue in Homo sapiens: blood platelet (enzyme release upon aggregation) [Pompella 2007]; liver (icreased levels of gamma-glutamyltransferase during hepato-biliary dysfunction) [Pompella 2007]; accumulation of catalytically active enzyme in atherosclerotic lesion [Pompella 2007]; phagocyte (the enzyme is present in granules and released upon cell activation) [Pompella 2007]; blood (in a general population of children, overweight and abdominal fat distribution are associated with increased GGT. GGT activity is higher in boys than in girls as puberty starts) [Botton 2007]; blood serum (GGT is closely related with insulin resistance and the increased number of components of metabolic syndrome. Among components of metabolic syndrome, serum GGT may be more associated with dyslipidemia and abnormal glucose tolerance, suggesting that serum GGT has more relationship with hepatic insulin resistance regardless of non-alcoholic fatty liver disease) [Kang 2007]; blood serum (serum GGT is specifically associated with the visceral fat area, but not with the subcutaneous fat area, suggests that the serum GGT may be useful as a convenient indicator of visceral fat area in the clinical treatment of obesity) [Iwasaki 2008]; blood serum (subjects are divided into four groups according to their level of alcohol consumption: nondrinkers, light drinkers (1-188 ml/week), intermediate drinkers (189-377 ml/week), and heavy drinkers (more than 378 ml/week). The frequency of subjects with an fasting plasma glucose of 110 mg/dl or more rises significantly as alcohol consumption increases, from 6.7% in non-drinkers to 10.1% in intermediate drinkers and 12.1% in heavy drinkers. When only the subjects with a gamma-glutamyltransferase level of less than 40 IU/l are analyzed, no difference is observed in the frequency of subjects with an FPG level of 110 mg/dl or more among the four groups) [Hashimoto 2008]; blood serum (association between serum gamma-glutamyltransferase and type 2 diabetes) [Lee 2008b]; blood serum gamma-glutamyltransferase is associated with mortality in both men and women, especially in patients younger than 30 years. Even high-normal gamma-glutamyltransferase is a risk factor for all-cause mortality [Sattar 2008]; melanoma cell (GGT-overexpression in melanoma cells is associated with resistance to oxidative stress produced by prooxidant agents such as hydrogen peroxide and ascorbic acid) [Giommarelli 2008]; blood serum (serum GGT within its normal range can predict cardiovascular diseases mortality in those aged less than 70 years, but may have limited usefulness for risk assessment in older adults) [Lee 2008c]
Source tissue in Homo sapiens: blood serum (habitual coffee consumption is associated with lower incidence of type II diabetes particularly in those with higher baseline serum GGT levels) [Bidel 2008]; blood plasma elevated GGT in diabetic children could be due to release from apoptotic cells [Langford 2007]; Hep-G2 cell [Kwiecien 2007]; blood serum (gamma-glutamyltransferase can be used as a marker related with oxidative stress) [Takigawa 2008]; blood serum (associations of gamma-glutamyltransferase with fasting glucose and HbA1c are stronger in women with diabetes compared to women without diabetes. gamma-Gutamyltransferase is associated with fasting insulin to the same extent in all women, irrespective of diabetes status. Results excluding hyperinsulinemic women, i.e., in the highest fourth of the fasting insulin distribution, are similar to those obtained for all non-diabetic women as are results excluding women in the highest quartile of the alcohol consumption distribution and for women with alanine aminotransferase and gamma-glutamyltransferase levels within the normal range) [Fraser 2007b]; blood serum (high serum gamma-glutamyltransferase is associated with an increased risk of liver cancer) [Hu 2008]; adrenal gland [Heisterkamp 2008, Hanigan 2015]; bladder [Heisterkamp 2008]; blood [Heisterkamp 2008]; lymph [Heisterkamp 2008]; mammary gland [Heisterkamp 2008]; activity of GGT1 is increased in liver disease, oxidative stress and metabolic syndrome [Heisterkamp 2008]; prostate [Heisterkamp 2008, Hanigan 2015]; spleen [Heisterkamp 2008, Hanigan 2015]; thymus [Heisterkamp 2008, Hanigan 2015]; vascular tissue [Heisterkamp 2008]; blood serum (GGT levels are increased significantly in Alzheimers disease patients) [Yavuz 2008]; BEAS-2B cell (bronchial epithelial cell) [Corti 2008]; blood serum (serum GGT activity is increased in patients with calcific aortic stenosis. These increases seem to occur in advanced rather than milder forms of calcific aortic valve disease) [Bozbas 2008]; blood serum (association between serum gamma-glutamyltransferase levels and coronary microvascular function in hypertensive patients) [Caliskan 2007]; blood serum (gamma-glutamyltransferase level is related to adiponectin level in nonalcoholic women without liver disease) [Kim 2007]; blood serum (gamma-glutamyltransferase is independently associated with an increased level of C-reactive protein in both males and females. In addition, in males, gamma-glutamyltransferase is related to an increased level of arterial stiffness) [Saijo 2008]
Source tissue in Homo sapiens: urine (gamma-glutamyl transpeptidase, and N-acetyl-beta-D-glucosaminidase are significantly higher in daytime samples than in overnight samples) [Trachtenberg 2008]; blood serum (GGT activities from 1147 moderate drinkers and 449 abstainers are classified according to body mass index are compared with those of 208 heavy drinkers admitted for detoxification. GGT upper normal limits, defined based on normal weight abstainers are lower than those based on moderate drinkers. The relative increases in GGT activities in male moderate drinkers with overweight (54%) or obesity (125%) exceedes the corresponding changes found in women (25% and 75%, respectively). The BMI-dependent variation on the sensitivity of GGT for correctly classifying heavy drinkers ranges from 29% to 67%. The rates of false-positive values in the subgroups from low to high BMI varies from 0% to 27%, respectively) [Puukka 2007]; blood (the mean values of the gamma-glutamyltransferase in chronic dialysis patients and renal transplant recipients with hepatitis C virus infection are 3 or 4times above the reference limit and a greater frequency of patients evolve with values persistently elevated) [Souza 2008]; blood serum (elevated gamma-glutamyltransferase is associated with significantly increased risk of stroke, fatal coronary heart disease events and cardiovascular disease mortality independent of established cardiovascular disease risk factors and may be a useful additional marker for long-term cardiovascular disease) [Wannamethee 2008]; K-562 cell [Reuter 2009]; MEG-01 cell [Reuter 2009]; RCC 786-O cell (ATCC CRL-1932, a GGT-positive renal cell adenocarcinoma line) [King 2009]; epithelial cell [Balakrishna 2014a]; bone marrow [Hanigan 2015]; colon [Hanigan 2015]; dust cell [Hanigan 2015]; heart [Hanigan 2015]; interstitial cell [Hanigan 2015]; Kupffer cell [Hanigan 2015]; macrophage [Hanigan 2015]; not detected in brain, skin, skeletal muscle, and peripheral nerves including the axon and myelin sheath [Hanigan 2015]; pituitary gland [Hanigan 2015]; placenta [Hanigan 2015]; salivary gland [Hanigan 2015]; small intestine [Hanigan 2015]; stomach [Hanigan 2015]; blood plasma [Fornaciari 2014]; HEK-293 cell [Milito 2019]
Post-translational modification in Homo sapiens: glycoprotein [Yoshida 1990, Takahashi 1981, Tate 1977]; glycoprotein (binding of concanavalin A) [Sugimoto 1984, Tsuji 1980, Huseby 1977, Ohta 1993]; glycoprotein (sialoglycoprotein) [Masuike 1982, Ohta 1993]; glycoprotein (rich in carbohydrates) [Shaw 1983a]; glycoprotein (comparison of sugar content of enzymes from tumour and normal tissue source, overview) [Yamashita 1989]; glycoprotein (binding of lentil lectin) [Ohta 1993]; glycoprotein (recombinant wild-type and mutant) [Ikeda 1995]; glycoprotein (autocatalytic cleavage of human gamma-glutamyl transpeptidase is highly dependent on N-glycosylation at asparagine 95. The large subunit of the enzyme contains six N-glycosylation sites (Asn-95, -120, -230, -266, -297, and -344), and the small subunit contains a single site (Asn-511)) [West 2011]
Variants in Homo sapiens: H383A (site-directed mutagenesis of conserved His383 residue, 3fold reduced activity and 62% reduced Vmax, altered binding of acceptor) [Ikeda 1996]; H383A/H505A (site-directed mutagenesis, 37fold reduced activity) [Ikeda 1996]; H505A (site-directed mutagenesis, 10fold reduced activity) [Ikeda 1996]; cells overexpressing gamma-GT exhibit a low susceptibility to arsenic trioxide-induced apoptosis, associated with low reactive oxygen species induction and increased catalase activity [Giommarelli 2009]; in transfected melanoma cells, higher levels of GGT activity are associated with higher levels of background DNA damage and oxidized bases. GGT-over-expressing cells also present with a markedly higher glucose uptake, potentially leading to higher metabolic rate and oxidative DNA damage. When GGT-over-expressing cells are incubated in the presence of GGT substrates and a source of catalytic iron, increased levels of DNA damage and oxidized bases are observed [Corti 2009]; N120Q (the mutant exhibits a Km value for the transpeptidation reaction that is not significantly different from that of wild type enzyme. The mutation results in a decreased maximal rate of 5-L-glutamyl-4-nitroanilide turnover) [West 2011]; N230Q (the mutant exhibits a Km value for the transpeptidation reaction that is not significantly different from that of wild type enzyme. The mutation results in a decreased maximal rate of 5-L-glutamyl-4-nitroanilide turnover) [West 2011]; N266Q (the mutant exhibits a Km value for the transpeptidation reaction that is not significantly different from that of wild type enzyme. The mutation results in a decreased maximal rate of 5-L-glutamyl-4-nitroanilide turnover) [West 2011]; N297Q (the mutant exhibits a Km value for the transpeptidation reaction that is not significantly different from that of wild type enzyme. The mutation results in a slightly decreased maximal rate of 5-L-glutamyl-4-nitroanilide turnover) [West 2011]; N344Q (the mutant exhibits a Km value for the transpeptidation reaction that is not significantly different from that of wild type enzyme. The mutation results in a decreased maximal rate of 5-L-glutamyl-4-nitroanilide turnover) [West 2011]; N511Q (the mutant exhibits a Km value for the transpeptidation reaction that is not significantly different from that of wild type enzyme. The mutation results in a decreased maximal rate of 5-L-glutamyl-4-nitroanilide turnover) [West 2011]; N95Q (the mutation results in an 8fold decrease in the cleavage efficiency of the propeptide) [West 2011]
Variants in Homo sapiens: N95Q/N120Q/N230Q/N266Q/N297Q/N344Q/N511Q (total N-glycosylation knock-out mutant) [West 2011]; K562S (site-directed mutagenesis, the mutant shows reduced activity compared to wild-type: the mutant's affinity towards Gly-Gly dramatically decreases to 2.0% of wild-type level, whereas it retains 45% of wild-type hydrolytic activity) [Kamiyama 2016]; K568S (site-directed mutagenesis, the mutant shows highly reduced activity compared to wild-type) [Kamiyama 2016]; the N-terminal anchor domain of enzyme GGT is truncated, human GGT protein without the anchor domain is expressed as a soluble enzyme, and it exhibits virtually identical enzymatic character to that of wild-type human GGT with the anchor domain. The wild-type human GGT is expressed as a mature protein by autocatalytic processing during the period of infection. The autocatalytic process of K562S mutant is somewhat slow and is not enough under the same conditions, but the successful processing is attained by giving additional processing period for the purification step [Kamiyama 2016]

References:
[Yoshida 1990] Yoshida, K.I.; Arai, K.; Kobayashi, N.; Saitoh, H. Purification and properties of gamma-glutamyl transpeptidase from human testis (1990), Andrologia, 22, 239-246.
[Arai 1990] Arai, K.; Yoshida, K.; Komoda, T.; Sakagishi, Y. Comparative studies on the properties of purified gamma-glutamyl transferase from human reproductive system and the kidney (1990), Clin. Biochem., 23, 105-112.
[Sugimoto 1984] Sugimoto, M.; Yamaguchi, N.; Keiichi, K. Characterization of gamma-GTP in a human pancreatic cancer cell line (1984), Gastroenterol. Jpn., 19, 227-231.
[Vesely 1984] Vesely, J.; Cernoch, M. Solubilization and some properties of gamma-glutamyltransferase from human brain microvessels (1984), Neurochem. Res., 9, 927-934.
[Rambabu 1982] Rambabu, K.; Pattabiraman, T.N. Studies on the properties of the variants of gamma-glutamyl transpeptidase in human urine (1982), J. Biosci., 4, 287-294.
[Masuike 1982] Masuike, M.; Ogawa, M.; Kosaki, G.; Minamiura, N.; Yamamoto, T. Purification and characterization of gamma-glutamyl transpeptidase from human pancreas (1982), Enzyme, 27, 163-170.
[Echetebu 1982] Echetebu, Z.O.; Moss, D.W. Multiple forms of human gamma-glutamyltransferase: preparation and characterization of different molecular weight fractions (1982), Enzyme, 27, 1-8.
[Tsuji 1980] Tsuji, A.; Matsuda, Y.; Katunuma, N. Characterization of human serum gamma-glutamyltranspeptidase (1980), Clin. Chim. Acta, 104, 361-364.
[Shaw 1983a] Shaw, L.M. gamma-Glutamyltransferase. (gamma-Glutamyl)-peptide:amino acid gamma-glutamyltransferase, EC 2.3.2.2. 1. General (1983), Methods Enzym. Anal. , 3rd Ed. (Bergmeyer, H. U. , ed. ), 3, 349-352.
[Wahlefeld 1983] Wahlefeld, A.W.; Bergmeyer, H.U. gamma-Glutamyltransferase. (gamma-Glutamyl)-peptide:amino acid gamma-glutamyltransferase, EC 2.3.2.2. 2. Routine method (1983), Methods Enzym. Anal. , 3rd Ed. (Bergmeyer, H. U. , ed. ), 3, 352-356.
[Shaw 1983b] Shaw, L.M.; Stromme, J.H. gamma-Glutamyltransferase. (gamma-Glutamyl)-peptide:amino acid gamma-glutamyltransferase, EC 2.3.2.2. 3. IFCC reference method (provisional) (1983), Methods Enzym. Anal. , 3rd Ed. (Bergmeyer, H. U. , ed. ), 3, 357-364.
[Takahashi 1981] Takahashi, S.; Zukin, R.S.; Steinman, H.M. gamma-Glutamyl transpeptidase from WI-38 fibroblasts: purification and active site modification studies (1981), Arch. Biochem. Biophys., 207, 87-95.
[Miller 1976] Miller, S.P.; Awasthi, Y.C.; Srivastava, S.K. Studies of human kidney gamma-glutamyl transpeptidase. Purification and structural, kinetic and immunological properties (1976), J. Biol. Chem., 251, 2271-2278.
[Tate 1977] Tate, S.S.; Ross, M.E. Human kidney gamma-glutamyl transpeptidase. Catalytic properties, subunit structure, and localization of the gamma-glutamyl binding site on the light subunit (1977), J. Biol. Chem., 252, 6042-6045.
[Yamashita 1989] Yamashita, K.; Totani, K.; Iwaki, Y.; Takamisawa, I.; Tateishi, N.; Higashi, T.; Sakamoto, Y.; Kobata, A. Comparative study of the sugar chains of gamma-glutamyltranspeptidases purified from human hepatocellular carcinoma and from human liver (1989), J. Biochem., 105, 728-735.
[Abe 1991] Abe, S.; Kochi, H.; Hiraiwa, K. Purification and immunological characterization of a new form of gamma-glutamyltransferase of human semen (1991), Biochim. Biophys. Acta, 1077, 259-264.
[Huseby 1977] Huseby, N. Purification and some properties of gamma-glutamyltransferase from human liver (1977), Biochim. Biophys. Acta, 483, 46-56.
[Indirani 1977] Indirani, N.; Hill, P.G. Partial purification and some properties of gamma-glutamyl transpeptidase from human bile (1977), Biochim. Biophys. Acta, 483, 57-62.
[Minato 1979] Minato, S. Isolation of anthglutin, an inhibitor of gamma-glutamyl transpeptidase from Penicillum oxalicum (1979), Arch. Biochem. Biophys., 192, 235-240.
[Ohta 1993] Ohta, H.; Sawabu, N.; Kawakami, H.; Watanabe, H.; Ozaki, K.; Toya, D.; Hattori, N. Characterization of g-glutamyltranspeptidase from human hepatocellular carcinoma, compared with enzymes from normal liver and cirrhotic liver (1993), Clin. Chim. Acta, 214, 83-92.
[Ikeda 1995] Ikeda, Y.; Fujii, J.; Taniguchi, N.; Meister, A. Expression of an active glycosylated human gamma-glutamyl transpeptidase mutant that lacks a membrane anchor domain (1995), Proc. Natl. Acad. Sci. USA, 92, 126-130.
[Ikeda 1996] Ikeda, Y.; Fujii, J.; Taniguchi, N. Effects of substitutions of the conserved histidine residues in human gamma-glutamyl transpeptidase (1996), J. Biochem., 119, 1166-1170.
[Sener 2005] Sener, A.; Yardimci, T. Activity determination, kinetic analyses and isoenzyme identification of gamma glutamyltransferase in human neutrophils (2005), J. Biochem. Mol. Biol., 38, 343-349.
[Corti 2005] Corti, A.; Paolicchi, A.; Franzini, M.; Dominici, S.; Casini, A.F.; Pompella, A. The S-thiolating activity of membrane gamma-glutamyltransferase: formation of cysteinyl-glycine mixed disulfides with cellular proteins and in the cell microenvironment (2005), Antioxid. Redox Signal., 7, 911-918.
[Iciek 2007] Iciek, M.; Chwatko, G.; Rokita, H.; Bald, E.; Wlodek, L. The effects of modulation of gamma-glutamyl transpeptidase activity in HepG2 cells on thiol homeostasis and caspase-3-activity (2007), Biochim. Biophys. Acta, 1773, 201-208.
[Khedmat 2007] Khedmat, H.; Fallahian, F.; Abolghasemi, H.; Hajibeigi, B.; Attarchi, Z.; Alaeddini, F.; Holisaz, M.T.; Pourali, M.; Sharifi, S.; Zarei, N. Serum gamma-glutamyltransferase, alanine aminotransferase, and aspartate aminotransferase activity in Iranian healthy blood donor men (2007), World J. Gastroenterol., 13, 889-894.
[do Amaral 2008] do Amaral, R.A.; Malbergier, A. Effectiveness of the CAGE questionnaire, gamma-glutamyltransferase and mean corpuscular volume of red blood cells as markers for alcohol-related problems in the workplace (2008), Addict. Behav., 33, 772-781.
[Franzini 2008a] Franzini, M.; Bramanti, E.; Ottaviano, V.; Ghiri, E.; Scatena, F.; Barsacchi, R.; Pompella, A.; Donato, L.; Emdin, M.; Paolicchi, A. A high performance gel filtration chromatography method for gamma-glutamyltransferase fraction analysis (2008), Anal. Biochem., 374, 1-6.
[Laskaj 2007] Laskaj, R.; Dodig, S.; Slavica, D.; Cepelak, I.; Kuzman, I. gamma-Glutamyltransferase activity and total antioxidant status in serum and platelets of patients with community-acquired pneumonia (2007), Arch. Med. Res., 38, 424-431.
[Strasak 2008a] Strasak, A.M.; Kelleher, C.C.; Klenk, J.; Brant, L.J.; Ruttmann, E.; Rapp, K.; Concin, H.; Diem, G.; Pfeiffer, K.P.; Ulmer, H.; Ulmer, H. Longitudinal change in serum gamma-glutamyltransferase and cardiovascular disease mortality: a prospective population-based study in 76,113 Austrian adults (2008), Arterioscler. Thromb. Vasc. Biol., 28, 1857-1865.
[Giral 2008] Giral, P.; Jacob, N.; Dourmap, C.; Hansel, B.; Carrie, A.; Bruckert, E.; Girerd, X.; Chapman, M.J. Elevated gamma-glutamyltransferase activity and perturbed thiol profile are associated with features of metabolic syndrome (2008), Arterioscler. Thromb. Vasc. Biol., 28, 587-593.
[Shankar 2008] Shankar, A.; Li, J.; Klein, B.E.; Javier Nieto, F.; Klein, R. Serum gamma-glutamyltransferase level and peripheral arterial disease (2008), Atherosclerosis, 199, 102-109.
[Caliskan 2008] Caliskan, M.; Erdogan, D.; Gullu, H.; Muderrisoglu, H. Higher serum gamma-glutamyltransferase levels are independently associated with impaired coronary microvascular function in patients with dilated cardiomyopathy (2008), Atherosclerosis, 201, 163-167.
[Franzini 2008b] Franzini, M.; Corti, A.; Martinelli, B.; Del Corso, A.; Emdin, M.; Parenti, G.F.; Glauber, M.; Pompella, A.; Paolicchi, A. gamma-Glutamyltransferase activity in human atherosclerotic plaques - biochemical similarities with the circulating enzyme (2008), Atherosclerosis, 202, 119-127.
[Strasak 2008b] Strasak, A.M.; Rapp, K.; Brant, L.J.; Hilbe, W.; Gregory, M.; Oberaigner, W.; Ruttmann, E.; Concin, H.; Diem, G.; Pfeiffer, K.P.; Ulmer, H.; Ulmer, H. Association of gamma-glutamyltransferase and risk of cancer incidence in men: a prospective study (2008), Cancer Res., 68, 3970-3977.
[Shankar 2007] Shankar, A.; Li, J. Association between serum gamma-glutamyltransferase level and prehypertension among US adults (2007), Circ. J., 71, 1567-1572.
[Song 2007] Song, S.H.; Kwak, I.S.; Kim, Y.J.; Kim, S.J.; Lee, S.B.; Lee, D.W.; Lee, B.E. Can gamma-glutamyltransferase be an additional marker of arterial stiffness? (2007), Circ. J., 71, 1715-1720.
[Lim 2007] Lim, J.S.; Lee, D.H.; Park, J.Y.; Jin, S.H.; Jacobs, D.R. A strong interaction between serum gamma-glutamyltransferase and obesity on the risk of prevalent type 2 diabetes: results from the third national health and nutrition examination survey (2007), Clin. Chem., 53, 1092-1098.
[Salvagno 2008] Salvagno, G.L.; Lippi, G.; Montagnana, M.; Brocco, G.; Guidi, G.C. Non-homogeneous separation of triglycerides, gamma-glutamyltransferase, C-reactive protein and lactate dehydrogenase after centrifugation of lithium-heparin tubes (2008), Clin. Chem. Lab. Med., 46, 1180-1182.
[Lippi 2007] Lippi, G.; Targher, G.; Montagnana, M.; Salvagno, G.L.; Guidi, G.C. Relationship between gamma-glutamyltransferase, lipids and lipoprotein(a) in the general population (2007), Clin. Chim. Acta, 384, 163-166.
[Fukushima 2008] Fukushima, Y.; Seo, T.; Hashimoto, N.; Higa, Y.; Ishitsu, T.; Nakagawa, K. Glutathione-S-transferase (GST) M1 null genotype and combined GSTM1 and GSTT1 null genotypes are risk factors for increased serum gamma-glutamyltransferase in valproic acid-treated patients (2008), Clin. Chim. Acta, 389, 98-102.
[Pompella 2007] Pompella, A.; Corti, A.; Paolicchi, A.; Giommarelli, C.; Zunino, F. gamma-Glutamyltransferase, redox regulation and cancer drug resistance (2007), Curr. Opin. Pharmacol., 7, 360-366.
[Lee 2008a] Lee, M.Y.; Koh, S.B.; Koh, J.H.; Nam, S.M.; Shin, J.Y.; Shin, Y.G.; Kong, I.D.; Ryu, S.Y.; Lee, T.Y.; Park, J.K.; Chung, C.H. Relationship between gamma-glutamyltransferase and metabolic syndrome in a Korean population (2008), Diabet. Med., 25, 469-475.
[Botton 2007] Botton, J.; Heude, B.; Andre, P.; Bresson, J.L.; Ducimetiere, P.; Charles, M.A.; Charles, M.A. Relationship between gamma-glutamyltransferase and fat mass in a general population of 8-17 years old children. The FLVS II study (2007), Diabetes Metab., 33, 354-359.
[Kang 2007] Kang, Y.H.; Min, H.K.; Son, S.M.; Kim, I.J.; Kim, Y.K. The association of serum gamma glutamyltransferase with components of the metabolic syndrome in the Korean adults (2007), Diabetes Res. Clin. Pract., 77, 306-313.
[Iwasaki 2008] Iwasaki, T.; Yoneda, M.; Kawasaki, S.; Fujita, K.; Nakajima, A.; Terauchi, Y. Hepatic fat content-independent association of the serum level of gamma-glutamyltransferase with visceral adiposity, but not subcutaneous adiposity (2008), Diabetes Res. Clin. Pract., 79(1), e13-e14.
[Hashimoto 2008] Hashimoto, Y.; Futamura, A. Relationship between response of gamma-glutamyltransferase to alcohol consumption and levels of fasting plasma glucose (2008), Diabetes Res. Clin. Pract., 80, 469-472.
[Lee 2008b] Lee, D.H.; Steffes, M.W.; Jacobs, D.R. Can persistent organic pollutants explain the association between serum gamma-glutamyltransferase and type 2 diabetes? (2008), Diabetologia, 51, 402-407.
[Sattar 2008] Sattar, N.; Wannamethee, S.G.; Forouhi, N.G. Novel biochemical risk factors for type 2 diabetes: pathogenic insights or prediction possibilities? (2008), Diabetologia, 51, 926-940.
[Giommarelli 2008] Giommarelli, C.; Corti, A.; Supino, R.; Favini, E.; Paolicchi, A.; Pompella, A.; Zunino, F. Cellular response to oxidative stress and ascorbic acid in melanoma cells overexpressing gamma-glutamyltransferase (2008), Eur. J. Cancer, 44, 750-759.
[Lee 2008c] Lee, D.H.; Buijsse, B.; Steffen, L.; Holtzman, J.; Luepker, R.; Jacobs, D.R. Association between serum gamma-glutamyltransferase and cardiovascular mortality varies by age: the Minnesota Heart Survey (2008), Eur. J. Cardiovasc. Prev. Rehabil., 16, 16-20.
[Bidel 2008] Bidel, S.; Silventoinen, K.; Hu, G.; Lee, D.H.; Kaprio, J.; Tuomilehto, J. Coffee consumption, serum gamma-glutamyltransferase and risk of type II diabetes (2008), Eur. J. Clin. Nutr., 62, 178-185.
[Langford 2007] Langford, M.P.; Redens, T.B.; Harris, N.R.; Lee, S.; Jain, S.K.; Reddy, S.; McVie, R. Plasma levels of cell-free apoptotic DNA ladders and gamma-glutamyltranspeptidase (GGT) in diabetic children (2007), Exp. Biol. Med., 232, 1160-1169.
[Kwiecien 2007] Kwiecien, I.; Rokita, H.; Lorenc-Koci, E.; Sokolowska, M.; Wlodek, L. The effect of modulation of gamma-glutamyl transpeptidase and nitric oxide synthase activity on GSH homeostasis in HepG2 cells (2007), Fundam. Clin. Pharmacol., 21, 95-103.
[Takigawa 2008] Takigawa, T.; Hibino, Y.; Kimura, S.; Yamauchi, H.; Wang, B.; Wang, D.; Ogino, K. Association between serum gamma-glutamyltransferase and oxidative stress related factors (2008), Hepatogastroenterology, 55, 50-53.
[Fraser 2007b] Fraser, A.; Ebrahim, S.; Smith, G.D.; Lawlor, D.A. A comparison of associations of alanine aminotransferase and gamma-glutamyltransferase with fasting glucose, fasting insulin, and glycated hemoglobin in women with and without diabetes (2007), Hepatology, 46, 158-165.
[Hu 2008] Hu, G.; Tuomilehto, J.; Pukkala, E.; Hakulinen, T.; Antikainen, R.; Vartiainen, E.; Jousilahti, P. Joint effects of coffee consumption and serum gamma-glutamyltransferase on the risk of liver cancer (2008), Hepatology, 48, 129-136.
[Heisterkamp 2008] Heisterkamp, N.; Groffen, J.; Warburton, D.; Sneddon, T.P. The human gamma-glutamyltransferase gene family (2008), Hum. Genet., 123, 321-332.
[Emdin 2008] Emdin, M.; Passino, C.; Michelassi, C.; Donato, L.; Pompella, A.; Paolicchi, A. Additive prognostic value of gamma-glutamyltransferase in coronary artery disease (2008), Int. J. Cardiol., 136, 80-85.
[Yavuz 2008] Yavuz, B.B.; Yavuz, B.; Halil, M.; Cankurtaran, M.; Ulger, Z.; Cankurtaran, E.S.; Aytemir, K.; Ariogul, S. Serum elevated gamma glutamyltransferase levels may be a marker for oxidative stress in Alzheimers disease (2008), Int. Psychogeriatr., 20, 815-823.
[Corti 2008] Corti, A.; Franzini, M.; Casini, A.F.; Paolicchi, A.; Pompella, A. Vitamin C supply to bronchial epithelial cells linked to glutathione availability in elf--a role for secreted gamma-glutamyltransferase? (2008), J. Cyst. Fibros., 7, 174-178.
[Bozbas 2008] Bozbas, H.; Yildirir, A.; Demir, O.; Cakmak, A.; Karacaglar, E.; Yilmaz, M.; Eroglu, S.; Pirat, B.; Ozin, B.; Muderrisoglu, H. Serum gamma-glutamyltransferase activity is increased in patients with calcific aortic valve stenosis (2008), J. Heart Valve Dis., 17, 371-375.
[Caliskan 2007] Caliskan, M.; Erdogan, D.; Gullu, H.; Ciftci, O.; Yildirim, I.; Baycan, S.; Yildirir, A.; Muderrisoglu, H. Association between serum gamma-glutamyltransferase levels and coronary microvascular function in hypertensive patients (2007), J. Hypertens., 25, 2497-2503.
[Kim 2007] Kim, J.A.; Kim, S.M.; Yoon, D. The relationship between gamma-glutamyltransferase and adiponectin in nonalcoholic women (2007), Metab. Clin. Exp., 56, 578-582.
[Saijo 2008] Saijo, Y.; Utsugi, M.; Yoshioka, E.; Horikawa, N.; Sato, T.; Gong, Y.; Kishi, R. The relationship of gamma-glutamyltransferase to C-reactive protein and arterial stiffness (2008), Nutr. Metab. Cardiovasc. Dis., 18, 211-219.
[Trachtenberg 2008] Trachtenberg, F.; Barregard, L.; McKinlay, S. The influence of urinary flow rate in children on excretion of markers used for assessment of renal damage: albumin, gamma-glutamyl transpeptidase, N-acetyl-beta-D-glucosaminidase, and alpha1-microglobulin (2008), Pediatr. Nephrol., 23, 445-456.
[Puukka 2007] Puukka, K.; Hietala, J.; Koivisto, H.; Anttila, P.; Bloigu, R.; Niemelae, O. Obesity and the clinical use of serum GGT activity as a marker of heavy drinking (2007), Scand. J. Clin. Lab. Invest., 67, 480-488.
[Souza 2008] Souza, J.F.; Longui, C.A.; Miorin, L.A.; Sens, Y.A. gamma-Glutamyltransferase activity in chronic dialysis patients and renal transplant recipients with hepatitis C virus infection (2008), Transplant. Proc., 40, 1319-1323.
[Wannamethee 2008] Wannamethee, S.G.; Lennon, L.; Shaper, A.G. The value of gamma-glutamyltransferase in cardiovascular risk prediction in men without diagnosed cardiovascular disease or diabetes (2008), Atherosclerosis, 201, 168-175.
[Reuter 2009] Reuter, S.; Schnekenburger, M.; Cristofanon, S.; Buck, I.; Teiten, M.H.; Daubeuf, S.; Eifes, S.; Dicato, M.; Aggarwal, B.B.; Visvikis, A.; Diederich, M. Tumor necrosis factor alpha induces gamma-glutamyltransferase expression via nuclear factor-kappaB in cooperation with Sp1 (2009), Biochem. Pharmacol., 77, 397-411.
[Giommarelli 2009] Giommarelli, C.; Corti, A.; Supino, R.; Favini, E.; Paolicchi, A.; Pompella, A.; Zunino, F. Gamma-glutamyltransferase-dependent resistance to arsenic trioxide in melanoma cells and cellular sensitization by ascorbic acid (2009), Free Radic. Biol. Med., 46, 1516-1526.
[King 2009] King, J.B.; West, M.B.; Cook, P.F.; Hanigan, M.H. A novel, species-specific class of uncompetitive inhibitors of gamma-glutamyl transpeptidase (2009), J. Biol. Chem., 284, 9059-9065.
[Corti 2009] Corti, A.; Duarte, T.L.; Giommarelli, C.; De Tata, V.; Paolicchi, A.; Jones, G.D.; Pompella, A. Membrane gamma-glutamyl transferase activity promotes iron-dependent oxidative DNA damage in melanoma cells (2009), Mutat. Res., 669, 112-121.
[West 2011] West, M.B.; Wickham, S.; Quinalty, L.M.; Pavlovicz, R.E.; Li, C.; Hanigan, M.H. Autocatalytic cleavage of human gamma-glutamyl transpeptidase is highly dependent on N-glycosylation at asparagine 95 (2011), J. Biol. Chem., 286, 28876-28888.
[Balakrishna 2014a] Balakrishna, S.; Prabhune, A. Gamma-glutamyl transferases: A structural, mechanistic and physiological perspective (2014), Front. Biol., 9, 51-65.
[Hanigan 2015] Hanigan, M.H.; Gillies, E.M.; Wickham, S.; Wakeham, N.; Wirsig-Wiechmann, C.R. Immunolabeling of gamma-glutamyl transferase 5 in normal human tissues reveals that expression and localization differ from gamma-glutamyl transferase 1 (2015), Histochem. Cell Biol., 143, 505-515.
[Fornaciari 2014] Fornaciari, I.; Fierabracci, V.; Corti, A.; Aziz Elawadi, H.; Lorenzini, E.; Emdin, M.; Paolicchi, A.; Franzini, M. Gamma-glutamyltransferase fractions in human plasma and bile: characteristic and biogenesis (2014), PLoS ONE, 9, e88532.
[Kamiyama 2016] Kamiyama, A.; Nakajima, M.; Han, L.; Wada, K.; Mizutani, M.; Tabuchi, Y.; Kojima-Yuasa, A.; Matsui-Yuasa, I.; Suzuki, H.; Fukuyama, K.; Watanabe, B.; Hiratake, J. Phosphonate-based irreversible inhibitors of human gamma-glutamyl transpeptidase (GGT). GGsTop is a non-toxic and highly selective inhibitor with critical electrostatic interaction with an active-site residue Lys562 for enhanced inhibitory activity (2016), Bioorg. Med. Chem., 24, 5340-5352 .
[Milito 2019] Milito, A.; Brancaccio, M.; Lisurek, M.; Masullo, M.; Palumbo, A.; Castellano, I. Probing the interactions of sulfur-containing histidine compounds with human gamma-glutamyl transpeptidase (2019), Mar. Drugs, 17, 650 .